Ortholog: U-box gene family group I
KEGG ortholog K27970
Symbol: PUB2S
EC: 2.3.2.27

Functional classification
* KEGG Orthology (KO) > Brite Hierarchies > Protein families: genetic information processing > Ubiquitin system
* Enzymes > 2. Transferases > 2.3  Acyltransferases > 2.3.2  Aminoacyltransferases > 2.3.2.27  RING-type E3 ubiquitin transferase
* Ubiquitin system > Ubiquitin ligases (E3) > U-box type E3

Genes in model organisms
* Arabidopsis thaliana (thale cress): PUB18, AT1G23030, AT1G24330, PUB45, PUB17, PUB26, PUB19, CMPG1, AT1G67530, AT1G71020, PUB4, PUB23, AT3G01400, AT3G02840, AT3G03440, PUB9, PUB24, PUB29, PUB25, AT3G49810, PUB22, AT3G54790, AT4G12710, AT4G16490, PUB8, AT4G36550, SAUR21, AT5G09800, AT5G37490, PUB15, AT5G58680, CMPG2, AT5G65920, AT5G67340
* Oryza sativa japonica (Japanese rice): 107279016, 107281829, 4324796, 4325007, 4325040, 4327575, OsJ_06003, 4329585, 4329591, 4329616, 4330378, 4330463, 4330628, 4330663, 4332204, 4335543, 4335814, 4335817, 4335911, 4336814, 4337468, 4339101, 4340648, 4341049, 4342122, 4343741, 4343758, 4344480, 4345574, 4345853, 4346922, 4351568, 9266830, 9267566

References
* Liu P et al. A cryptic modifier causing transient self-incompatibility in Arabidopsis thaliana. Curr Biol 17:734-40 (2007) PMID:17412590
